Automatic matches of the figure's words to Homo sapiens gene names (unchecked): CNP, IL1B, COIL

Caption: The immunomodulatory mechanism of CNP in epididymitis: ① CNP plays an antibacterial role by inhibiting the proliferation and activity of UPEC. ② CNP not only represses the infiltration, proliferation of macrophages, but also downregulates the secretion of pro-inflammatory factors by the cGMP-PKG-NF-kB signaling pathway in macrophages.
Paper: C-Type Natriuretic Peptide Plays an Anti-Inflammatory Role in Rat Epididymitis Induced by UPEC . Chunlei Mei, et al. Front Cell Infect Microbiol. 2021;11:711842. PMC8403061, F6
Pathway figure: C-Type Natriuretic Peptide Plays an Anti-Inflammatory Role in Rat Epididymitis Induced by UPEC
